Reaction: diphosphate + (1S,4E,8E,12E)-2,2,5,9,13-Pentamethylcyclopentadeca-4,8,12-trien-1-ol = (2E,6E,10E)-geranylgeranyl diphosphate + H2O
Not balanced or not checked.
Compounds:
- diphosphate (MNXM11; chebi:33019), HO7P2, charge -3, SMILES [H]OP(=O)([O-])OP(=O)([O-])[O-]
- (1S,4E,8E,12E)-2,2,5,9,13-Pentamethylcyclopentadeca-4,8,12-trien-1-ol (MNXM1368179; keggC:C20924), C19H32O, charge 0, SMILES C/C1=C\CC/C(C)=C/C(C)(C)[C@@H](O)CC/C(C)=C/CC1
- (2E,6E,10E)-geranylgeranyl diphosphate (MNXM728266; chebi:58756), C20H33O7P2, charge -3, SMILES CC(C)=CCC/C(C)=C/CC/C(C)=C/CC/C(C)=C/COP(=O)([O-])OP(=O)([O-])[O-]
- H2O (WATER; mnx:WATER), H2O, charge 0, SMILES [H]O[H]

The same reaction in each source database:
- KEGG: Geranylgeranyl diphosphate + H2O <=> (1S,4E,8E,12E)-2,2,5,9,13-Pentamethylcyclopentadeca-4,8,12-trien-1-ol + Diphosphate

Names: geranylgeranyl-diphosphate diphosphate-lyase [(1S,4E,8E,12E)-2,2,5,9,13-pentamethylcyclopentadeca-4,8,12-trien-1-ol-forming]; pentamethylcyclopentadecatrienol synthase
EC numbers: 4.2.3.151 (pentamethylcyclopentadecatrienol synthase)
Source identifiers: KEGG R10899
MetaNetX MNXR196395
